Reaction: 7-isopropyl-4-methyloxepan-2-one lactonohydrolase
KEGG reaction R08979

Equation
7-Isopropyl-4-methyloxepan-2-one + H2O <=> 6-Hydroxy-3,7-dimethyloctanoate

Compounds
H2O (C00001, H2O)
7-Isopropyl-4-methyloxepan-2-one (C18066, C10H18O2)
6-Hydroxy-3,7-dimethyloctanoate (C18067, C10H20O3)

Substrate-product pairs
7-Isopropyl-4-methyloxepan-2-one / 6-Hydroxy-3,7-dimethyloctanoate (RC01505)

Enzymes
monoterpene epsilon-lactone hydrolase (EC 3.1.1.83)
